Indole-3-acetaldoxime dehydratase (Indoleacetaldoxime dehydratase, CYP71A13, UniProt O49342)

Organism: Arabidopsis thaliana
EC: 4.99.1.6

Function
Involved in the biosynthesis of the indole-derived phytoalexin camalexin. Catalyzes the conversion of indole-3-acetaldoxime to indole-3-acetonitrile. Required for resistance to A.brassicicola and B.cinerea.

Reactions catalysed
(E)-indol-3-ylacetaldoxime <=> (Z)-indol-3-ylacetaldoxime
(Z)-indol-3-ylacetaldoxime => Water + 3-Indoleacetonitrile
3-Indoleacetonitrile + Oxygen + [Reduced NADPH---hemoprotein reductase] => 2-hydroxy-2-(1H-indol-3-yl)acetonitrile + [Oxidized NADPH---hemoprotein reductase] + Water
2-hydroxy-2-(1H-indol-3-yl)acetonitrile => Dehydro(indole-3-yl)acetonitrile + Water